RHEA:10296: glyceraldehyde-3-phosphate dehydrogenase (NADP(+)) (phosphorylating)

Enzyme classification: EC 1.2.1.13, glyceraldehyde-3-phosphate dehydrogenase (NADP(+)) (phosphorylating); EC 1.2.1.59, glyceraldehyde-3-phosphate dehydrogenase (NAD(P)(+)) (phosphorylating)
Equation: D-glyceraldehyde 3-phosphate + phosphate + NADP(+) = (2R)-3-phospho-glyceroyl phosphate + NADPH + H(+)
Left side:
- D-glyceraldehyde 3-phosphate [D-glyceraldehyde 3-phosphate(2−)]: CHEBI:59776; formula C3H5O6P, charge -2; SMILES O=C[C@H](O)COP(=O)([O-])[O-]
- phosphate [hydrogenphosphate]: CHEBI:43474; formula HO4P, charge -2; SMILES O=P([O-])([O-])O
- NADP(+) [NADP(3−)]: CHEBI:58349; formula C21H25N7O17P3, charge -3; SMILES NC(=O)c1ccc[n+]([C@@H]2O[C@H](COP(=O)([O-])OP(=O)([O-])OC[C@H]3O[C@@H](n4cnc5c(N)ncnc54)[C@H](OP(=O)([O-])[O-])[C@@H]3O)[C@@H](O)[C@H]2O)c1
Right side:
- (2R)-3-phospho-glyceroyl phosphate [3-phosphonato-D-glyceroyl phosphate(4−)]: CHEBI:57604; formula C3H4O10P2, charge -4; SMILES O=C(OP(=O)([O-])[O-])[C@H](O)COP(=O)([O-])[O-]
- NADPH [NADPH(4−)]: CHEBI:57783; formula C21H26N7O17P3, charge -4; SMILES NC(=O)C1=CN([C@@H]2O[C@H](COP(=O)([O-])OP(=O)([O-])OC[C@H]3O[C@@H](n4cnc5c(N)ncnc54)[C@H](OP(=O)([O-])[O-])[C@@H]3O)[C@@H](O)[C@H]2O)C=CC1
- H(+) [hydron]: CHEBI:15378; formula H, charge 1; SMILES [H+]
Reaction SMILES (left to right): [H]C(=O)[C@H](O)COP(=O)([O-])[O-].O=P([O-])([O-])O.NC(=O)C1=CC=C[N+]([C@@H]2O[C@H](COP(=O)([O-])OP(=O)([O-])OC[C@H]3O[C@@H](N4C=NC5=C4N=CN=C5N)[C@H](OP(=O)([O-])[O-])[C@@H]3O)[C@@H](O)[C@H]2O)=C1>>O=C(OP(=O)([O-])[O-])[C@H](O)COP(=O)([O-])[O-].NC(=O)C1=CN([C@@H]2O[C@H](COP(=O)([O-])OP(=O)([O-])OC[C@H]3O[C@@H](N4C=NC5=C4N=CN=C5N)[C@H](OP(=O)([O-])[O-])[C@@H]3O)[C@@H](O)[C@H]2O)C=CC1.[H+]
Status: approved, chemically balanced.
Gene Ontology function: GO:0047100 glyceraldehyde-3-phosphate dehydrogenase (NADP+) (phosphorylating) activity
Cross-references: MetaCyc 1.2.1.13-RXN; MetaCyc GAPDHSYNEC-RXN; KEGG R01063

Enzymes curated in Swiss-Prot (77 proteins, 70 organisms):
- Bacillus subtilis (strain 168): gapB, Glyceraldehyde-3-phosphate dehydrogenase 2 (O34425; experimental; PMID:10799476)
- Pyrococcus woesei: gap, Glyceraldehyde-3-phosphate dehydrogenase (P61880; experimental; PMID:2165475)
- Synechocystis sp. (strain ATCC 27184 / PCC 6803 / Kazusa): gap2, Glyceraldehyde-3-phosphate dehydrogenase 2 (P80505; experimental; PMID:9226260)
- Aeropyrum pernix (strain ATCC 700893 / DSM 11879 / JCM 9820 / NBRC 100138 / K1): gap, Glyceraldehyde-3-phosphate dehydrogenase (Q9YFS9)
- Arabidopsis thaliana (Mouse-ear cress): GAPA1, Glyceraldehyde-3-phosphate dehydrogenase GAPA1, chloroplastic (P25856); GAPB, Glyceraldehyde-3-phosphate dehydrogenase GAPB, chloroplastic (P25857); GAPA2, Glyceraldehyde-3-phosphate dehydrogenase GAPA2, chloroplastic (Q9LPW0)
- Archaeoglobus fulgidus (strain ATCC 49558 / DSM 4304 / JCM 9628 / NBRC 100126 / VC-16): gap, Glyceraldehyde-3-phosphate dehydrogenase (O28542)
- Chlamydomonas reinhardtii (Chlamydomonas smithii): GAPA, Glyceraldehyde-3-phosphate dehydrogenase A, chloroplastic (P50362)
- Chondrus crispus (Carrageen Irish moss) (Polymorpha crispa): GAPA, Glyceraldehyde-3-phosphate dehydrogenase, chloroplastic (P34919)
- Gracilaria gracilis (Red alga): GAPA, Glyceraldehyde-3-phosphate dehydrogenase, chloroplastic (P30724)
- Guillardia theta (Cryptophyte) (Cryptomonas phi): GAPC1, Glyceraldehyde-3-phosphate dehydrogenase, chloroplastic (O09452)
- Haloarcula marismortui (strain ATCC 43049 / DSM 3752 / JCM 8966 / VKM B-1809) (Halobacterium marismortui): gap, Glyceraldehyde-3-phosphate dehydrogenase (Q5V061; by sequence model)
- Haloarcula vallismortis (Halobacterium vallismortis): gap, Glyceraldehyde-3-phosphate dehydrogenase (Q48335)
- Halobacterium salinarum (strain ATCC 29341 / DSM 671 / R1): gap, Glyceraldehyde-3-phosphate dehydrogenase (B0R2M2; by sequence model)
- Halobacterium salinarum (strain ATCC 700922 / JCM 11081 / NRC-1) (Halobacterium halobium): gap, Glyceraldehyde-3-phosphate dehydrogenase (Q9HSS7; by sequence model)
- Hyperthermus butylicus (strain DSM 5456 / JCM 9403 / PLM1-5): gap, Glyceraldehyde-3-phosphate dehydrogenase (A2BLC6; by sequence model)
- Metallosphaera sedula (strain ATCC 51363 / DSM 5348 / JCM 9185 / NBRC 15509 / TH2): gap, Glyceraldehyde-3-phosphate dehydrogenase (A4YHA5; by sequence model)
- Methanobacterium bryantii: gap, Glyceraldehyde-3-phosphate dehydrogenase (P19314)
- Methanobacterium formicicum: gap, Glyceraldehyde-3-phosphate dehydrogenase (P19315)
- Methanobrevibacter smithii (strain ATCC 35061 / DSM 861 / OCM 144 / PS): gap, Glyceraldehyde-3-phosphate dehydrogenase (A5ULT9; by sequence model)
- Methanocaldococcus jannaschii (strain ATCC 43067 / DSM 2661 / JAL-1 / JCM 10045 / NBRC 100440) (Methanococcus jannaschii): gap, Glyceraldehyde-3-phosphate dehydrogenase (Q58546)
- Methanococcoides burtonii (strain DSM 6242 / NBRC 107633 / OCM 468 / ACE-M): gap, Glyceraldehyde-3-phosphate dehydrogenase (Q12XM4; by sequence model)
- Methanococcus aeolicus (strain ATCC BAA-1280 / DSM 17508 / OCM 812 / Nankai-3): gap, Glyceraldehyde-3-phosphate dehydrogenase (A6UUN9; by sequence model)
- Methanococcus maripaludis (strain C5 / ATCC BAA-1333): gap, Glyceraldehyde-3-phosphate dehydrogenase (A4FZL2; by sequence model)
- Methanococcus maripaludis (strain C6 / ATCC BAA-1332): gap, Glyceraldehyde-3-phosphate dehydrogenase (A9A6M9; by sequence model)
- Methanococcus maripaludis (strain C7 / ATCC BAA-1331): gap, Glyceraldehyde-3-phosphate dehydrogenase (A6VIW4; by sequence model)
- Methanococcus maripaludis (strain DSM 14266 / JCM 13030 / NBRC 101832 / S2 / LL): gap, Glyceraldehyde-3-phosphate dehydrogenase (Q6M0E6; by sequence model)
- Methanococcus vannielii (strain ATCC 35089 / DSM 1224 / JCM 13029 / OCM 148 / SB): gap, Glyceraldehyde-3-phosphate dehydrogenase (A6URW1; by sequence model)
- Methanoculleus marisnigri (strain ATCC 35101 / DSM 1498 / JR1): gap, Glyceraldehyde-3-phosphate dehydrogenase (A3CYG8; by sequence model)
- Methanopyrus kandleri (strain AV19 / DSM 6324 / JCM 9639 / NBRC 100938): gap, Glyceraldehyde-3-phosphate dehydrogenase (P58839; by sequence model)
- Methanoregula boonei (strain DSM 21154 / JCM 14090 / 6A8): gap, Glyceraldehyde-3-phosphate dehydrogenase (A7IB57; by sequence model)
- Methanosarcina acetivorans (strain ATCC 35395 / DSM 2834 / JCM 12185 / C2A): gapA, Glyceraldehyde-3-phosphate dehydrogenase 1 (P58837); gapB, Glyceraldehyde-3-phosphate dehydrogenase 2 (P58838)
- Methanosarcina barkeri (strain Fusaro / DSM 804): gap2, Glyceraldehyde-3-phosphate dehydrogenase 2 (Q465K9; by sequence model); gap1, Glyceraldehyde-3-phosphate dehydrogenase 1 (Q46AH5; by sequence model)
- Methanosarcina mazei (strain ATCC BAA-159 / DSM 3647 / Goe1 / Go1 / JCM 11833 / OCM 88) (Methanosarcina frisia): gap, Glyceraldehyde-3-phosphate dehydrogenase (Q8PTD3; by sequence model)
- Methanosphaera stadtmanae (strain ATCC 43021 / DSM 3091 / JCM 11832 / MCB-3): gap, Glyceraldehyde-3-phosphate dehydrogenase (Q2NEN0; by sequence model)
- Methanospirillum hungatei JF-1 (strain ATCC 27890 / DSM 864 / NBRC 100397 / JF-1): gap, Glyceraldehyde-3-phosphate dehydrogenase (Q2FNA2; by sequence model)
- Methanothermobacter thermautotrophicus (strain ATCC 29096 / DSM 1053 / JCM 10044 / NBRC 100330 / Delta H) (Methanobacterium thermoautotrophicum): gap, Glyceraldehyde-3-phosphate dehydrogenase (O27090)
- Methanothermus fervidus: gap, Glyceraldehyde-3-phosphate dehydrogenase (P10618)
- Natronomonas pharaonis (strain ATCC 35678 / DSM 2160 / CIP 103997 / JCM 8858 / NBRC 14720 / NCIMB 2260 / Gabara) (Halobacterium pharaonis): gap, Glyceraldehyde-3-phosphate dehydrogenase (Q3IUT3; by sequence model)
- Nicotiana tabacum (Common tobacco): GAPA, Glyceraldehyde-3-phosphate dehydrogenase A, chloroplastic (P09043); GAPB, Glyceraldehyde-3-phosphate dehydrogenase B, chloroplastic (P09044)
- Nostoc sp. (strain PCC 7120 / SAG 25.82 / UTEX 2576): gap2, Glyceraldehyde-3-phosphate dehydrogenase 2 (P58554; by similarity)
- Picrophilus torridus (strain ATCC 700027 / DSM 9790 / JCM 10055 / NBRC 100828 / KAW 2/3): gap, Glyceraldehyde-3-phosphate dehydrogenase (Q6L125; by sequence model)
- Pisum sativum (Garden pea) (Lathyrus oleraceus): GAPA, Glyceraldehyde-3-phosphate dehydrogenase A, chloroplastic (P12858); GAPB, Glyceraldehyde-3-phosphate dehydrogenase B, chloroplastic (P12859)
- Populus euphratica (Euphrates poplar): Glyceraldehyde-3-phosphate dehydrogenase B (P84544; by similarity)
- Pyrobaculum aerophilum (strain ATCC 51768 / DSM 7523 / JCM 9630 / CIP 104966 / NBRC 100827 / IM2): gap, Glyceraldehyde-3-phosphate dehydrogenase (Q8ZWK7; by sequence model)
- Pyrobaculum arsenaticum (strain DSM 13514 / JCM 11321 / PZ6): gap, Glyceraldehyde-3-phosphate dehydrogenase (A4WIW2; by sequence model)
- Pyrobaculum calidifontis (strain DSM 21063 / JCM 11548 / VA1): gap, Glyceraldehyde-3-phosphate dehydrogenase (A3MTU1; by sequence model)
- Pyrobaculum islandicum (strain DSM 4184 / JCM 9189 / GEO3): gap, Glyceraldehyde-3-phosphate dehydrogenase (A1RV79; by sequence model)
- Pyrobaculum neutrophilum (strain DSM 2338 / JCM 9278 / NBRC 100436 / V24Sta) (Thermoproteus neutrophilus): gap, Glyceraldehyde-3-phosphate dehydrogenase (B1YD06; by sequence model)
- Pyrococcus abyssi (strain GE5 / Orsay): gap, Glyceraldehyde-3-phosphate dehydrogenase (Q9V1P1)
- Pyrococcus furiosus (strain ATCC 43587 / DSM 3638 / JCM 8422 / Vc1): gap, Glyceraldehyde-3-phosphate dehydrogenase (P61879; by similarity)
- Pyrococcus horikoshii (strain ATCC 700860 / DSM 12428 / JCM 9974 / NBRC 100139 / OT-3): gap, Glyceraldehyde-3-phosphate dehydrogenase (O59494)
- Saccharolobus islandicus (strain L.S.2.15 / Lassen #1) (Sulfolobus islandicus): gap, Glyceraldehyde-3-phosphate dehydrogenase (C3MQN0; by sequence model)
- Saccharolobus islandicus (strain M.14.25 / Kamchatka #1) (Sulfolobus islandicus): gap, Glyceraldehyde-3-phosphate dehydrogenase (C3MWN0; by sequence model)
- Saccharolobus islandicus (strain M.16.27) (Sulfolobus islandicus): gap, Glyceraldehyde-3-phosphate dehydrogenase (C3N6F0; by sequence model)
- Saccharolobus islandicus (strain M.16.4 / Kamchatka #3) (Sulfolobus islandicus): gap, Glyceraldehyde-3-phosphate dehydrogenase (C4KHW5; by sequence model)
- Saccharolobus islandicus (strain Y.G.57.14 / Yellowstone #1) (Sulfolobus islandicus): gap, Glyceraldehyde-3-phosphate dehydrogenase (C3NEV8; by sequence model)
- Saccharolobus islandicus (strain Y.N.15.51 / Yellowstone #2) (Sulfolobus islandicus): gap, Glyceraldehyde-3-phosphate dehydrogenase (C3NGT6; by sequence model)
- Saccharolobus solfataricus (strain ATCC 35092 / DSM 1617 / JCM 11322 / P2) (Sulfolobus solfataricus): gap, Glyceraldehyde-3-phosphate dehydrogenase (P39460)
- Scenedesmus vacuolatus (Green alga) (Coelastrella vacuolata): GapA, Glyceraldehyde-3-phosphate dehydrogenase A, chloroplastic (Q8VXQ9)
- Sinapis alba (White mustard) (Brassica hirta): GAPA, Glyceraldehyde-3-phosphate dehydrogenase A, chloroplastic (P09672)
- Spinacia oleracea (Spinach): GAPB, Glyceraldehyde-3-phosphate dehydrogenase B, chloroplastic (P12860); GAPA, Glyceraldehyde-3-phosphate dehydrogenase A, chloroplastic (P19866)
- Sulfolobus acidocaldarius (strain ATCC 33909 / DSM 639 / JCM 8929 / NBRC 15157 / NCIMB 11770): gap, Glyceraldehyde-3-phosphate dehydrogenase (Q4J940; by sequence model)
- Sulfurisphaera tokodaii (strain DSM 16993 / JCM 10545 / NBRC 100140 / 7) (Sulfolobus tokodaii): gap, Glyceraldehyde-3-phosphate dehydrogenase (Q971K2; by sequence model)
- Thermococcus kodakarensis (strain ATCC BAA-918 / JCM 12380 / KOD1) (Pyrococcus kodakaraensis (strain KOD1)): gap, Glyceraldehyde-3-phosphate dehydrogenase (Q5JHB5; by sequence model)
- Thermococcus onnurineus (strain NA1): gap, Glyceraldehyde-3-phosphate dehydrogenase (B6YUU0; by sequence model)
- Thermococcus sibiricus (strain DSM 12597 / MM 739): gap, Glyceraldehyde-3-phosphate dehydrogenase (C6A312; by sequence model)
- Thermoplasma acidophilum (strain ATCC 25905 / DSM 1728 / JCM 9062 / NBRC 15155 / AMRC-C165): gap, Glyceraldehyde-3-phosphate dehydrogenase (Q9HJ69; by sequence model)
- Thermoplasma volcanium (strain ATCC 51530 / DSM 4299 / JCM 9571 / NBRC 15438 / GSS1): gap, Glyceraldehyde-3-phosphate dehydrogenase (Q97BJ8; by sequence model)
- Trichormus variabilis (strain ATCC 29413 / PCC 7937) (Anabaena variabilis): gap2, Glyceraldehyde-3-phosphate dehydrogenase 2 (P34917; by similarity)
- Zea mays (Maize): GAPA, Glyceraldehyde-3-phosphate dehydrogenase A, chloroplastic (P09315)

Literature: PMID:9226260, PMID:10799476
